N(alpha)-methyl-L-tryptophan + O2 + H2O = L-tryptophan + formaldehyde + H2O2
Rhea reaction RHEA:28006

Left side:
- N(alpha)-methyl-L-tryptophan [Nα-methyl-L-tryptophan zwitterion]: CHEBI:57283; formula C12H14N2O2, charge 0; SMILES C[NH2+][C@@H](Cc1c[nH]c2ccccc12)C(=O)[O-]
- O2 [dioxygen]: CHEBI:15379; formula O2, charge 0; SMILES O=O
- H2O [water]: CHEBI:15377; formula H2O, charge 0; SMILES O
Right side:
- L-tryptophan [L-tryptophan zwitterion]: CHEBI:57912; formula C11H12N2O2, charge 0; SMILES [NH3+][C@@H](Cc1c[nH]c2ccccc12)C(=O)[O-]
- formaldehyde: CHEBI:16842; formula CH2O, charge 0; SMILES C=O
- H2O2 [hydrogen peroxide]: CHEBI:16240; formula H2O2, charge 0; SMILES OO
Reaction SMILES (left to right): C[NH2+][C@@H](CC1=CNC2=C1C=CC=C2)C(=O)[O-].O=O.[H]O[H]>>[NH3+][C@@H](CC1=CNC2=C1C=CC=C2)C(=O)[O-].[H]C([H])=O.[H]OO[H]
Status: approved, chemically balanced.
Gene Ontology function: GO:0050131 N-methyl-L-amino-acid oxidase activity
Cross-references: EcoCyc RXN0-301; MetaCyc RXN0-301
Specific form of: an N-methyl-L-amino acid + O2 + H2O = an L-alpha-amino acid + formaldehyde + H2O2 (RHEA:11472)

Enzymes curated in Swiss-Prot (49 proteins, 49 organisms):
- Citrobacter koseri (strain ATCC BAA-895 / CDC 4225-83 / SGSC4696): solA, N-methyl-L-tryptophan oxidase (A8AI19; by sequence model)
- Escherichia coli (strain 55989 / EAEC): solA, N-methyl-L-tryptophan oxidase (B7LFZ3; by sequence model)
- Escherichia coli (strain ATCC 8739 / DSM 1576 / NBRC 3972 / NCIMB 8545 / WDCM 00012 / Crooks): solA, N-methyl-L-tryptophan oxidase (B1IV43; by sequence model)
- Escherichia coli (strain K12 / DH10B): solA, N-methyl-L-tryptophan oxidase (B1X9H2; by sequence model)
- Escherichia coli (strain K12 / MC4100 / BW2952): solA, N-methyl-L-tryptophan oxidase (C4ZRZ9; by sequence model)
- Escherichia coli (strain K12): solA, N-methyl-L-tryptophan oxidase (P40874)
- Escherichia coli (strain SE11): solA, N-methyl-L-tryptophan oxidase (B6I9D6; by sequence model)
- Escherichia coli (strain SMS-3-5 / SECEC): solA, N-methyl-L-tryptophan oxidase (B1LIV1; by sequence model)
- Escherichia coli (strain UTI89 / UPEC): solA, N-methyl-L-tryptophan oxidase (Q1RD98; by sequence model)
- Escherichia coli O127:H6 (strain E2348/69 / EPEC): solA, N-methyl-L-tryptophan oxidase (B7UP73; by sequence model)
- Escherichia coli O139:H28 (strain E24377A / ETEC): solA, N-methyl-L-tryptophan oxidase (A7ZKG4; by sequence model)
- Escherichia coli O157:H7: solA, N-methyl-L-tryptophan oxidase (P58523; by sequence model)
- Escherichia coli O157:H7 (strain EC4115 / EHEC): solA, N-methyl-L-tryptophan oxidase (B5YVS9; by sequence model)
- Escherichia coli O17:K52:H18 (strain UMN026 / ExPEC): solA, N-methyl-L-tryptophan oxidase (B7NAT4; by sequence model)
- Escherichia coli O1:K1 / APEC: solA, N-methyl-L-tryptophan oxidase (A1A9V4; by sequence model)
- Escherichia coli O45:K1 (strain S88 / ExPEC): solA, N-methyl-L-tryptophan oxidase (B7MIK0; by sequence model)
- Escherichia coli O6:H1 (strain CFT073 / ATCC 700928 / UPEC): solA, N-methyl-L-tryptophan oxidase (Q8FIR3; by sequence model)
- Escherichia coli O6:K15:H31 (strain 536 / UPEC): solA, N-methyl-L-tryptophan oxidase (Q0TJ15; by sequence model)
- Escherichia coli O7:K1 (strain IAI39 / ExPEC): solA, N-methyl-L-tryptophan oxidase (B7NL75; by sequence model)
- Escherichia coli O8 (strain IAI1): solA, N-methyl-L-tryptophan oxidase (B7M934; by sequence model)
- Escherichia coli O81 (strain ED1a): solA, N-methyl-L-tryptophan oxidase (B7MTJ0; by sequence model)
- Escherichia coli O9:H4 (strain HS): solA, N-methyl-L-tryptophan oxidase (A7ZZ17; by sequence model)
- Escherichia fergusonii (strain ATCC 35469 / DSM 13698 / CCUG 18766 / IAM 14443 / JCM 21226 / LMG 7866 / NBRC 102419 / NCTC 12128 / CDC 0568-73): solA, N-methyl-L-tryptophan oxidase (B7LT77; by sequence model)
- Salmonella agona (strain SL483): solA, N-methyl-L-tryptophan oxidase (B5F947; by sequence model)
- Salmonella arizonae (strain ATCC BAA-731 / CDC346-86 / RSK2980): solA, N-methyl-L-tryptophan oxidase (A9MH03; by sequence model)
- Salmonella dublin (strain CT_02021853): solA, N-methyl-L-tryptophan oxidase (B5FL04; by sequence model)
- Salmonella enteritidis PT4 (strain P125109): solA, N-methyl-L-tryptophan oxidase (B5QY05; by sequence model)
- Salmonella gallinarum (strain 287/91 / NCTC 13346): solA, N-methyl-L-tryptophan oxidase (B5RBE0; by sequence model)
- Salmonella heidelberg (strain SL476): solA, N-methyl-L-tryptophan oxidase (B4TET2; by sequence model)
- Salmonella newport (strain SL254): solA, N-methyl-L-tryptophan oxidase (B4T2Z2; by sequence model)
- Salmonella paratyphi B (strain ATCC BAA-1250 / SPB7): solA, N-methyl-L-tryptophan oxidase (A9N5Q2; by sequence model)
- Salmonella schwarzengrund (strain CVM19633): solA, N-methyl-L-tryptophan oxidase (B4TSS2; by sequence model)
- Salmonella typhi: solA, N-methyl-L-tryptophan oxidase (P58524; by sequence model)
- Salmonella typhimurium (strain LT2 / SGSC1412 / ATCC 700720): solA, N-methyl-L-tryptophan oxidase (P58525; by sequence model)
- Shigella boydii serotype 18 (strain CDC 3083-94 / BS512): solA, N-methyl-L-tryptophan oxidase (B2TTL2; by sequence model)
- Shigella boydii serotype 4 (strain Sb227): solA, N-methyl-L-tryptophan oxidase (Q31ZB5; by sequence model)
- Shigella dysenteriae serotype 1 (strain Sd197): solA, N-methyl-L-tryptophan oxidase (Q32ER8; by sequence model)
- Shigella flexneri: solA, N-methyl-L-tryptophan oxidase (Q83RT9; by sequence model)
- Shigella flexneri serotype 5b (strain 8401): solA, N-methyl-L-tryptophan oxidase (Q0T5X2; by sequence model)
- Shigella sonnei (strain Ss046): solA, N-methyl-L-tryptophan oxidase (Q3Z357; by sequence model)
- Yersinia pestis: solA, N-methyl-L-tryptophan oxidase (P58526; by sequence model)
- Yersinia pestis (strain Pestoides F): solA, N-methyl-L-tryptophan oxidase (A4TLT6; by sequence model)
- Yersinia pestis bv. Antiqua (strain Angola): solA, N-methyl-L-tryptophan oxidase (A9R633; by sequence model)
- Yersinia pestis bv. Antiqua (strain Antiqua): solA, N-methyl-L-tryptophan oxidase (Q1C6L1; by sequence model)
- Yersinia pestis bv. Antiqua (strain Nepal516): solA, N-methyl-L-tryptophan oxidase (Q1CI06; by sequence model)
- Yersinia pseudotuberculosis serotype I (strain IP32953): solA, N-methyl-L-tryptophan oxidase (Q669J9; by sequence model)
- Yersinia pseudotuberculosis serotype IB (strain PB1/+): solA, N-methyl-L-tryptophan oxidase (B2K770; by sequence model)
- Yersinia pseudotuberculosis serotype O:1b (strain IP 31758): solA, N-methyl-L-tryptophan oxidase (A7FH13; by sequence model)
- Yersinia pseudotuberculosis serotype O:3 (strain YPIII): solA, N-methyl-L-tryptophan oxidase (B1JHH1; by sequence model)

Literature: PMID:11170473, PMID:18186483, PMID:21526853, PMID:8973328
